Relations of Homo sapiens TMEM182 in Comparative Toxicogenomics Database, through Pathway Commons
Pathway Commons computed the links between genes from records about chemicals. Many just mean that two genes share a chemical or a treatment in the cited papers.

TMEM182 has its expression controlled by NOG [PMID 27188386].
TMEM182 is affected by 17beta-estradiol [PMID 31614463]; N(alpha)-methyl-L-tryptophan [PMID 31054353]; bisphenol A [PMID 31601247]; crocidolite asbestos [PMID 29523930]; cyclosporin A [PMID 20106945, 25562108, 27989131]; dicrotophos [PMID 28302478]; dorsomorphin [PMID 27188386]; doxorubicin [PMID 29803840]; entinostat [PMID 26272509, 27188386]; fulvestrant [PMID 31601247]; methyl methanesulfonate [PMID 23649840]; methylmercury chloride [PMID 28001369]; valproic acid [PMID 25979313].